Heparin biosynthesis in Mus musculus (Mouse)

Class: Glycan metabolism

Member: D-glucuronyl C5-epimerase, gene Glce, UniProt Q9EPS3, EC 5.1.3.17
  [heparosan-N-sulfate](n) = [heparan-N-sulfate](n) [RHEA:20197] PMID:11279150, PMID:16532012
  Location: Golgi apparatus membrane; Single-pass type II membrane protein
  Function: Converts D-glucuronic acid residues adjacent to N-sulfate sugar residues to L-iduronic acid residues, both in maturing heparan sulfate (HS) and heparin chains. This is important for further modifications that determine the specificity of interactions between these glycosaminoglycans and proteins.
  Evidence for the pathway: curator inference (PMID:11274177, PMID:11279150)
Member: Bifunctional heparan sulfate N-deacetylase/N-sulfotransferase 1, gene Ndst1, UniProt Q3UHN9, EC 3.5.1.-, 2.8.2.8
  N-acetyl-alpha-D-glucosaminyl-[heparan sulfate](n) + H2O => alpha-D-glucosaminyl-[heparan sulfate](n) + acetate [RHEA:70587] PMID:12634318
  alpha-D-glucosaminyl-[heparan sulfate](n) + 3'-phosphoadenylyl sulfate => N-sulfo-alpha-D-glucosaminyl-[heparan sulfate](n) + adenosine 3',5'-bisphosphate + 2 H(+) [RHEA:21980] PMID:10758005, PMID:11087757, PMID:12590599, PMID:16020517, PMID:16056228, PMID:18337501
  Regulation: Inhibited by long N-sulfated sequences (6 or more sugar residues) in heparan sulfate, and heparin.
  Location: Golgi apparatus membrane; Single-pass type II membrane protein. Golgi apparatus, trans-Golgi network membrane; Single-pass type II membrane protein. Golgi apparatus, cis-Golgi network membrane; Single-pass type II membrane protein
  Evidence for the pathway: curator inference (PMID:12634318)
Member: Bifunctional heparan sulfate N-deacetylase/N-sulfotransferase 2, gene Ndst2, UniProt P52850, EC 3.5.1.-, 2.8.2.8
  alpha-D-glucosaminyl-[heparan sulfate](n) + 3'-phosphoadenylyl sulfate => N-sulfo-alpha-D-glucosaminyl-[heparan sulfate](n) + adenosine 3',5'-bisphosphate + 2 H(+) [RHEA:21980] PMID:10758005, PMID:8294485
  N-acetyl-alpha-D-glucosaminyl-[heparan sulfate](n) + H2O => alpha-D-glucosaminyl-[heparan sulfate](n) + acetate [RHEA:70587] PMID:10758005, PMID:12634318, PMID:8294485
  Regulation: Inhibited by long N-sulfated sequences (6 or more sugar residues) in heparan sulfate, and heparin.
  Location: Golgi apparatus membrane; Single-pass type II membrane protein
Member: Bifunctional heparan sulfate N-deacetylase/N-sulfotransferase 3, gene Ndst3, UniProt Q9EQH7, EC 2.8.2.8, 3.-.-.-, 2.8.2.-
  alpha-D-glucosaminyl-[heparan sulfate](n) + 3'-phosphoadenylyl sulfate = N-sulfo-alpha-D-glucosaminyl-[heparan sulfate](n) + adenosine 3',5'-bisphosphate + 2 H(+) [RHEA:21980]
  Location: Golgi apparatus membrane; Single-pass type II membrane protein
Member: N-heparan sulfate sulfotransferase 4, gene Ndst4, UniProt Q9EQW8, EC 2.8.2.8
  alpha-D-glucosaminyl-[heparan sulfate](n) + 3'-phosphoadenylyl sulfate = N-sulfo-alpha-D-glucosaminyl-[heparan sulfate](n) + adenosine 3',5'-bisphosphate + 2 H(+) [RHEA:21980] PMID:11087757
  Location: Golgi apparatus membrane; Single-pass type II membrane protein
  Function: Essential bifunctional enzyme that catalyzes both the N-deacetylation and the N-sulfation of glucosamine (GlcNAc) of the glycosaminoglycan in heparan sulfate. Modifies the GlcNAc-GlcA disaccharide repeating sugar backbone to make N-sulfated heparosan, a prerequisite substrate for later modifications in heparin biosynthesis. Has weak deacetylase activity but high sulfotransferase activity. Plays a crucial role in the differentiation of colonic progenitor cells (PubMed:27793051).
